MNXR193441: reaction in the MetaNetX namespace

Reaction: a lignin--acetylated glucuronoxylan complex + H2O = a lignin + a glucuronoxylan
Not balanced or not checked.
Compounds:
- a lignin--acetylated glucuronoxylan complex (MNXM1134468; metacycM:Lignin-Acetylated-Glucuronoxylan), C35H43O35*3, charge -4, SMILES [*]OC(=O)[C@H]1O[C@H](O[C@H]2[C@H](O[*])OC[C@@H](O[C@@H]3OC[C@@H](O[C@@H]4OC[C@@H](O[C@@H]5OC[C@@H](O[*])[C@H](OC(=O)[O-])[C@H]5O)[C@H](OC(=O)[O-])[C@H]4O[C@H]4O[C@H](C(=O)[O-])[C@@H](O)[C@H](O)[C@H]4O)[C@H](O)[C@H]3OC(=O)[O-])[C@@H]2O)[C@H](O)[C@@H](O)[C@@H]1O
- H2O (WATER; mnx:WATER), H2O, charge 0, SMILES [H]O[H]
- a lignin (MNXM1134469; metacycM:Lignins), C160H181O61*3, charge 0, SMILES [*]OC(CO)C(O)C1=CC(OC)=C(OC(C2=CC(OC)=C(O)C=C2C(CO)C(O)C2=CC=C(OC(CO)C(O)C3=CC(OC)=C(OC(C4=CC5=C(OC(C6=CC(OC)=C(OC(CO)C(O)C7=CC(OC)=C(O)C(C8=C(O)C(OC)=CC(C(=O)C(CO)OC9=C(OC)C=C(C(O)C(CO)OC%10=C(OC)C=C(C(O)C(CO)C%11=CC(OC)=C(O)C=C%11)C=C%10OC%10=CC=C(C%11OCC%12C(C%13=CC(C%14=CC(C(O)C(CO)O[*])=CC(OC)=C%14OC(C=O)CO)=C(O)C(OC)=C%13)OCC%11%12)C=C%10OC)C=C9)=C8)=C7)C=C6)C5CO)C(OC)=C4)C(CO)OC4=CC=C(C(O)C(CO)OC5=C(OC)C=C(CCCO)C=C5)C=C4)C(OC)=C3)C(OC)=C2)C(CO)O[*])C=C1
- a glucuronoxylan (MNXM739939; metacycM:Glucuronoxylans), C32H46O29*2, charge -2, SMILES [*]O[C@@H]1OC[C@@H](O[C@@H]2OC[C@@H](O[C@@H]3OC[C@@H](O[C@@H]4OC[C@@H](O[*])[C@H](O[C@H]5O[C@H](C(=O)[O-])[C@@H](O)[C@H](O)[C@H]5O)[C@H]4O)[C@H](O)[C@H]3O[C@H]3O[C@H](C(=O)[O-])[C@@H](O)[C@H](O)[C@H]3O)[C@H](O)[C@H]2O)[C@H](O)[C@H]1O

The same reaction in each source database:
- MetaCyc RXN-21819: a lignin + a glucuronoxylan + H+ => a lignin--acetylated glucuronoxylan complex + H2O
